Candidate Homo sapiens genes, from OCR of the figure and alias matching: GC, ASPH

Caption: Biochemical pathways for (A) the TD gene cluster and (B) the putative gentisate catabolism (GC) gene cluster in A. fumigatus. TD clusters (indicated by black arrows) include 4-hydroxyphenylpyruvate dioxygenase (hppD; Afu2g04200), homogentisate X factor (hmgX; Afu2g04210), homogentisate 1,2-dioxygenase (hmgA; Afu2g04220), fumarylacetoacetate hydrolase (fahA; Afu2g04230), maleylacetoacetate isomerase (maiA; Afu2g04240), homogentisate regulatory factor (hmgR; Afu2g04262). GC gene clusters include aldehyde dehydrogenase (adhG; Afu4g01550), salicylate hydroxylase, (sahG; Afu4g01530), gentisate 1,2-dioxygenase (gdoG; Afu4g01520), C6 transcription factor (ctfG; Afu4g01510), stilbene alpha-beta-dioxygenase (sdoG; Afu4g01500), fumarylpyruvate hydrolase (fphG; Afu4g01490), and a putative MFS sugar transporter (mfsG; Afu4g01480). Solid gray arrows—hypothetical protein 1 (hyp1; Afu2g04170), hypothetical protein 2 (hyp2;Afu2g04190), TIM17 subunit protein (tspH; Afu2g04270), asparaginase (aspH; Afu2g04280), myo-inositol transporter (mfsH; Afu4g01560), and hypothetical protein 3, a C6 finger domain protein (hyp3; Afu4g01470)—are genes that were included in the evolutionary analysis but are not widely conserved. Gray outlined arrows indicate genes encoding enzymes directly involved in tyrosine catabolism. Genes are connected to pathway functions by either solid lines indicating functional evidence for the specific metabolic role or dashed lines indicating putative functions based on enzyme homology. Gene clusters are not drawn to scale.
Paper: Ecology Drives the Distribution of Specialized Tyrosine Metabolism Modules in Fungi. George H. Greene, et al. Genome Biol Evol. 2014 Jan;6(1):121-132. PMC3914699, F1
Pathway figure: Ecology Drives the Distribution of Specialized Tyrosine Metabolism Modules in Fungi
